Enzyme class EC 3.4.19.-: Hydrolases > Acting on peptide bonds (peptidases) > Omega peptidases

Members:

- EC 3.4.19.1: acylaminoacyl-peptidase. (1) Cleavage of an N-acetyl or N-formyl amino acid from the N-terminus of a polypeptide. (2) Internal cleavage of oxidized and glycated proteins
- EC 3.4.19.2: peptidyl-glycinamidase. Cleavage of C-terminal glycinamide from polypeptides
- EC 3.4.19.3: pyroglutamyl-peptidase I. Release of an N-terminal pyroglutamyl group from a polypeptide, the second amino acid generally not being Pro
- EC 3.4.19.4: Deleted entry
- EC 3.4.19.5: beta-aspartyl-peptidase. Cleavage of a beta-linked Asp residue from the N-terminus of a polypeptide
- EC 3.4.19.6: pyroglutamyl-peptidase II. Release of the N-terminal pyroglutamyl group from pGlu-|-His-Xaa tripeptides and pGlu-|-His-Xaa-Gly tetrapeptides
- EC 3.4.19.7: N-formylmethionyl-peptidase. Release of an N-terminal, formyl-methionyl residue from a polypeptide
- EC 3.4.19.8: Transferred entry: 3.4.17.21 (glutamate carboxypeptidase II)
- EC 3.4.19.9: folate gamma-glutamyl hydrolase. (6S)-5,6,7,8-tetrahydrofolyl-(gamma-L-Glu)(n) + (n-1) H2O = (6S)-5,6,7,8-tetrahydrofolate + (n-1) L-glutamate
- EC 3.4.19.10: Transferred entry: 3.5.1.28 (N-acetylmuramoyl-L-alanine amidase)
- EC 3.4.19.11: gamma-D-glutamyl-meso-diaminopimelate peptidase. Hydrolysis of gamma-D-glutamyl bonds to the L-terminus (position 7) of meso-diaminopimelic acid (meso-A2pm) in 7-(L-Ala-gamma-D-Glu)-meso-A2pm and 7-(L-Ala-gamma-D-Glu)-7-(D-Ala)-meso-A2pm. It is required that the D-terminal amino and carboxy groups of meso-A2pm are unsubstituted
- EC 3.4.19.12: ubiquitinyl hydrolase 1. Thiol-dependent hydrolysis of ester, thioester, amide, peptide and isopeptide bonds formed by the C-terminal Gly of ubiquitin (a 76-residue protein attached to proteins as an intracellular targeting signal)
- EC 3.4.19.13: glutathione gamma-glutamate hydrolase. (1) glutathione + H2O = L-cysteinylglycine + L-glutamate. (2) an S-substituted glutathione + H2O = an S-substituted L-cysteinylglycine + L-glutamate
- EC 3.4.19.14: leukotriene-C4 hydrolase. leukotriene C4 + H2O = leukotriene D4 + L-glutamate
- EC 3.4.19.15: desampylase. an N(6)-[small archaeal modifier protein]-[protein]-L-lysine + H2O = a [protein]-L-lysine + a [small archaeal modifier protein]
- EC 3.4.19.16: glucosinolate gamma-glutamyl hydrolase. (1) an S-[(1E)-1-(hydroxyimino)-omega-(methylsulfanyl)alkyl]-L-glutathione + H2O = an S-[(1E)-1-(hydroxyimino)-omega-(methylsulfanyl)alkyl]-L-cysteinylglycine + L-glutamate. (2) (E)-1-(glutathione-S-yl)-2-(1H-indol-3-yl)acetohydroximate + H2O = (E)-1-(glycyl-L-cystein-S-yl)-2-(1H-indol-3-yl)acetohydroximate + L-glutamate. (3) 2-(glutathion-S-yl)-2-(1H-indol-3-yl)acetonitrile + H2O = 2-(glycyl-L-cystein-S-yl)-2-(1H-indol-3-yl)acetonitrile + L-glutamate. (4) (Z)-1-(glutathione-S-yl)-2-phenylacetohydroximate + H2O = (Z)-1-(glycyl-L-cystein-S-yl)-2-phenylacetohydroximate + L-glutamate
